# V-type proton ATPase subunit D (gene ATP6V1D, UniProt P39942, BMDBP00778)

Organism: Bos taurus
Type: enzyme
General function: Energy production and conversion
Specific function: Subunit of the peripheral V1 complex of vacuolar ATPase. Vacuolar ATPase is responsible for acidifying a variety of intracellular compartments in eukaryotic cells, thus providing most of the energy required for transport processes in the vacuolar system. May play a role in cilium biogenesis through regulation of the transport and the localization of proteins to the cilium (By similarity).

## Associated metabolites
Hydrogen